1-18:0-2-18:1-phosphatidylcholine (cpd25133) in ModelSEED biochemistry

formula C44H86NO8P, charge 0, mass 787.0; SMILES CCCCCCCC/C=C\CCCCCCCC(=O)O[C@H](COC(=O)CCCCCCCCCCCCCCCCC)COP(=O)([O-])OCC[N+](C)(C)C; InChIKey ATHVAWFAEPLPPQ-VRDBWYNSSA-N

Synonyms: (2R)-3-(octadecanoyloxy)-2-[(9Z)-octadec-9-enoyloxy]propyl 2-(trimethylammonio)ethyl phosphate; (2R)-3-(octadecanoyloxy)-2-[(9Z)-octadec-9-enoyloxy]propyl 2-(trimethylazaniumyl)ethyl phosphate; 1-Stearoyl-2-oleoyl-sn-glycero-3-phosphocholine; 1-Steroyl-2-oleoylphosphatidylcholine; 1-octadecanoyl-2-(9Z)-octadecenoyl-sn-glycero-3-phosphocholine; 1-octadecanoyl-2-(9Z-octadecenoyl)-sn-glycero-3-phosphocholine; 1-stearoyl-2-oleoyl-GPC; 1-stearoyl-2-oleoyl-GPC (18:0/18:1)

MetaCyc CPD-8278; ChEBI 75034

Formed in:
- H2O [inside] + ATP [inside] + 1-18:0-2-18:1-phosphatidylcholine [inside] => ADP [inside] + Phosphate [inside] + H+ [inside] + 1-18:0-2-18:1-phosphatidylcholine [outside] (rxn18240, EC 3.6.3.1)
- Oleoyl-CoA + 1-18:0-lysoPC <=> CoA + 1-18:0-2-18:1-phosphatidylcholine (rxn50669)
Consumed in:
- 1-18:0-2-18:1-phosphatidylcholine + N-(acetyl)-sphing-4-enine <=> 1-18:0-lysoPC + 1-(9Z-octadecenoyl)-N-(acetyl)-sphing-4-enine (rxn50879)
- 1-18:0-2-18:1-phosphatidylcholine + N-(acetyl)-sphing-4-enine <=> 2-(9Z-octadecenoyl)-sn-glycero-3-phosphocholine + 1-octadecanoyl-N-(acetyl)-sphing-4-enine (rxn50880)
- H2O + 1-18:0-2-18:1-phosphatidylcholine => H+ + Oleate + 1-18:0-lysoPC (rxn51255)
- H2O + 1-18:0-2-18:1-phosphatidylcholine => H+ + ocdca + 2-(9Z-octadecenoyl)-sn-glycero-3-phosphocholine (rxn51256)
- 1-18:0-2-18:1-phosphatidylcholine + 1-nonadecanoyl-sn-glycero-3-phosphocholine <=> 1-18:0-lysoPC + 1-nonadecanoyl-2-(9Z-octadecenoyl)-sn-glycero-3-phosphocholine (rxn56331)